CzrA regulon
Clostridium beijerincki NCIMB 8052, RegPrecise 3

Biological process: Zinc resistance; Nickel resistance; Copper resistance; Cobalt resistance; Cadmium resistance
Effector: Zinc ion, (Zn2+); Silver ion, (Ag+); Nickel ion, (Ni2+); Copper ion, (Cu2+); Cobalt ion, (Co2+); Cadmium, ion (Cd2+)
Regulator family: ArsR
Regulator locus tag: Cbei_1448
Regulog: CzrA - Clostridia-1
Regulator type: Transcription factor
Regulation mode: repressor
Size: 2 genes in 1 operons
Method: comparative genomics reconstruction; positions are relative to the first gene's start codon

Regulated operons:
Operon czrA-cadA
  Site: CGTATGAACAGATATTCATATG at -44 (score 6.9)
  czrA (Cbei_1448): Transcriptional repressor of multiple metal-sensing, ArsR family
  cadA (Cbei_1449): Cadmium-transporting ATPase (EC 3.6.3.3)
